MNXR173605: L-glutamine:6'''-deamino-6'''-dehydro-6'''-oxoneomycin-C aminotransferase

Reaction: 6'''-deamino-6'''-oxoneomycin C (MNXM10350) + L-glutamine (MNXM37) = 2-oxoglutaramate (MNXM1091725) + neomycin C (MNXM12448)
Mass and charge balanced.
Compounds:
- 6'''-deamino-6'''-oxoneomycin C (MNXM10350; chebi:65068), C23H48N5O14, charge 5, SMILES [NH3+]C[C@H]1O[C@H](O[C@H]2[C@H](O[C@@H]3O[C@H](CO)[C@@H](O[C@H]4O[C@H](C=O)[C@@H](O)[C@H](O)[C@H]4[NH3+])[C@H]3O)[C@@H](O)[C@H]([NH3+])C[C@@H]2[NH3+])[C@H]([NH3+])[C@@H](O)[C@@H]1O
- L-glutamine (MNXM37; chebi:58359), C5H10N2O3, charge 0, SMILES NC(=O)CC[C@H]([NH3+])C(=O)[O-]
- 2-oxoglutaramate (MNXM1091725; chebi:16769), C5H6NO4, charge -1, SMILES NC(=O)CCC(=O)C(=O)[O-]
- neomycin C (MNXM12448; chebi:65077), C23H52N6O13, charge 6, SMILES [NH3+]C[C@H]1O[C@H](O[C@H]2[C@H](O[C@@H]3O[C@H](CO)[C@@H](O[C@H]4O[C@H](C[NH3+])[C@@H](O)[C@H](O)[C@H]4[NH3+])[C@H]3O)[C@@H](O)[C@H]([NH3+])C[C@@H]2[NH3+])[C@H]([NH3+])[C@@H](O)[C@@H]1O
EC numbers: 2.6.1.-

The same reaction in each source database:
- ModelSEED rxn15857 (L-glutamine:6'''-deamino-6'''-dehydro-6'''-oxoneomycin-C aminotransferase; R08903): L-Glutamine + 6'''-Deamino-6'''-dehydro-6'''-oxoneomycin C = 2-Oxoglutaramate + Neomycin C
